iEcSMS35_1347: Aromatic Acid Breakdown
Organism: Escherichia coli SMS-3-5
1 reaction and 4 genes.

reaction | equation | compartment | EC | gene rule | PMID
Phenylacetic acid transport via outer membrane porin | Phenylacetic acid [extracellular space] ⇌ Phenylacetic acid [periplasm] | several | - | phoE [EcSMS35_0295] or ompF [EcSMS35_2191] or ompN [EcSMS35_1776] or ompC [EcSMS35_2364] | -